# HAP5 regulon

Organism: Candida albicans SC5314
Source: YEASTRACT+
Targets: 19 genes: 5 with DNA binding evidence, 15 with expression evidence, 1 with both
Sign: positive means that the factor raises the gene's expression

EMSA (direct evidence; PMID 18503007). Strain SC5314. Condition: in vitro. Genes bound (1):
FRP1

lacZ - wt vs mutant promoter sequence (direct evidence; PMID 18503007). Strain SC5314. Condition: Alkaline pH (8.0). Genes positively regulated (1):
FRP1

ChIP (direct evidence; PMID 21592964). Strain SC5314. Condition: Iron depletion. Genes bound (2):
ACO1, FRP1

ChIP (direct evidence; PMID 21592964). Strain SC5314. Condition: Control. Genes bound (2):
ACO1, FRP1

ChIP (direct evidence; PMID 33933457). Strain SC5314. Condition: SC-LIM medium with BPS (iron depletion). Genes bound (5):
ACO1, CYC1, FRP1, FTR1, SIT1

Northern blot - wt vs TF mutant (indirect evidence; PMID 16215174). Strain SC5314. Condition: YNB + AA + pH = 5.6. Genes negatively regulated (2):
COX5, CYC1

Northern blot - wt vs TF mutant (indirect evidence; PMID 16215174). Strain SC5314. Condition: YNB + AA + glucose + pH = 5.6. Genes positively regulated (1):
COX5

RT-PCR - wt vs TF mutant (indirect evidence; PMID 23543673). Strain SC5314. Condition: YPD 30.C. Genes negatively regulated (3):
ALS1, ECE1, HWP1

RT-PCR - wt vs TF mutant (indirect evidence; PMID 23543673). Strain SC5314. Condition: low-nitrogen medium. Genes negatively regulated (1):
HAP3

RT-PCR - wt vs TF mutant (indirect evidence; PMID 23543673). Strain SC5314. Condition: low-nitrogen medium. Genes positively regulated (1):
MEP2

Northern blot - wt vs TF mutant (indirect evidence; PMID 28122000). Strain SC5314. Condition: Low iron (YPD + BPS). Genes negatively regulated (6):
C1_07630W_A, CAT1, SOD1, SOD2, SOD3, SOD4

Northern blot - wt vs TF mutant (indirect evidence; PMID 28122000). Strain SC5314. Condition: YPD 30.C. Genes positively regulated (2):
C1_07630W_A, CAT1

Luciferase - wt vs TF mutant (indirect evidence; PMID 28122000). Strain SC5314. Condition: Low iron (YPD + BPS). Genes negatively regulated (1):
CAT1

Luciferase - wt vs TF mutant (indirect evidence; PMID 28122000). Strain SC5314. Condition: YPD 30.C. Genes positively regulated (1):
CAT1

Northern blot - wt vs TF mutant (indirect evidence; PMID 28122000). Strain SC5314. Condition: YPD 30.C. Genes negatively regulated (5):
SOD1, SOD2, SOD3, TRX1, TTR1

Systematic name: C5_00940C_A
Product: Hap5p
